EC 1.14.99.67: alpha-N-dichloroacetyl-p-aminophenylserinol N-oxygenase (BRENDA)
Synonyms: cmlI
MetaCyc pathways: chloramphenicol biosynthesis

Protein in Streptomyces venezuelae: cmlI (F2RB83) [Komor 2017, Makris 2015, Komor 2016, Wang 2017, Lu 2012]
Natural substrates and products in Streptomyces venezuelae: (1R,2R)-(-)-2-(N-dichloroacetyl)-amino-1-(4-aminophenyl)-1,3-propanediol + reduced phenazine ethosulfate + 2 O2 -> ? [Lu 2012]; (1R,2R)-(-)-2-(N-dichloroacetyl)-amino-1-(4-aminophenyl)-1,3-propanediol + reduced phenazine methosulfate + 2 O2 -> chloramphenicol + phenazine methosulfate + 2 H2O [Lu 2012]
Substrates and products in Streptomyces venezuelae: (1R,2R)-(-)-2-(N-dichloroacetyl)-amino-1-(4-aminophenyl)-1,3-propanediol + reduced phenazine methosulfate + 2 O2 -> chloramphenicol + phenazine methosulfate + 2 H2O [Makris 2015]; 4-aminobenzoate + reduced phenazine methosulfate + 2 O2 -> 4-nitrobenzoate + phenazine methosulfate + 2 H2O [Makris 2015]; 4-aminophenol + reduced phenazine methosulfate + 2 O2 -> 4-nitrophenol + phenazine methosulfate + 2 H2O [Makris 2015]; L-4-aminophenylalanine + reduced phenazine methosulfate + 2 O2 -> L-4-nitrophenylalanine + phenazine methosulfate + 2 H2O [Makris 2015]; CmlI peroxo reacts with a range of arylamine substrates by an apparent second-order process. Chloramphenicol is efficiently produced from the free arylamine precursor. No substrate: L-4-aminophenylalanine [Makris 2015]; N-[(1R,2R)-1-(4-aminophenyl)-1,3-dihydroxypropan-2-yl]-2,2-dichloroacetamide + reduced phenazine methosulfate + 2 O2 -> chloramphenicol + phenazine methosulfate + 2 H2O [Komor 2016]; (1R,2R)-(-)-2-(N-dichloroacetyl)-amino-1-(4-aminophenyl)-1,3-propanediol + reduced phenazine ethosulfate + 2 O2 -> chloramphenicol + phenazine ethosulfate + 2 H2O [Lu 2012]; no acceptor: flavin mononucleotide. The reaction shows a biphasic behavior, with a fast step consuming significant amounts of substrate within 15 s, and a slower step afterward [Lu 2012]
Cofactors in Streptomyces venezuelae: no acceptor: flavin mononucleotide [Lu 2012]
Metals and ions in Streptomyces venezuelae: Iron (enzyme contains a nonheme dinuclear iron cluster, with 2.1 iron atoms per monomer. Addition of O2 to the diferrous state of the cluster results in an exceptionally long-lived intermediate (t1/2 is 3 h at 4°C) that is assigned as a peroxodiferric species. CmlI-peroxo does not have a my-eta1:eta1-peroxo ligand, a my-eta1:eta2-peroxo ligand is proposed) [Makris 2015]; Iron (non-heme di-iron enzyme, iron content is 1.2-1.4 mol per mol of enzyme) [Lu 2012]
Function in Streptomyces venezuelae: physiological function (diferrous CmlI can react with NH2-chloramphenicol species and O2 in either order to form a peroxo-NH2-chloramphenicol intermediate. Peroxo-NH2-chloramphenicol undergoes rapid oxygen transfer to form a diferric CmlI complex with the aryl-hydroxylamine [NH(OH)-chloramphenicol] pathway intermediate. Diferric CmlI-NH(OH)-chloramphenicol undergoes a rapid internal redox reaction to form a differous CmlI-nitroso-chloramphenicol complex. O2 binding results in formation of peroxo-NO-chloramphenicol that converts to differic CmlI-chloramphenicol by enzyme-mediated oxygen atom transfer. There is little dissociation of pathway intermediates as the reaction progresses) [Komor 2017]; physiological function (during the catalytic cycle substrate N-[(1R,2R)-1-(4-aminophenyl)-1,3-dihydroxypropan-2-yl]-2,2-dichloroacetamide reacts with a long-lived peroxo intermediate to form a NH(OH)-chloramphenicol species and diferric CmlI. Then the NH(OH)-chloramphenicol re-reduces the enzyme diiron cluster, allowing the peroxo species to re-form upon O2 binding, while itself being oxidized to NO-chloramphenicol. Finally, the re-formed peroxo species oxidizes NO-chloramphenicol to chloramphenicol with incorporation of a second O2-derived oxygen atom. The complete six-electron oxidation requires only two exogenous electrons and may occur in one active site) [Komor 2016]; physiological function (the key oxygenated intermediates in diiron arylamine oxygenases AurF, EC 1.14.99.68, and CmlI, so-called P, are uniformly hydroperoxo species having similar structures rather than the believed peroxo species. A diferric-hydroperoxo P is proposed to be able to promote the arylamine N-oxygenation with highly accessible kinetics) [Wang 2017]; physiological function (CmlI is a non-heme di-iron enzyme catalyzing N-oxygenation of an amine group, one of the steps in the biosynthesis of the antibiotic chloramphenicol) [Lu 2012]
Cloning in Streptomyces venezuelae: expression in Escherichia coli [Makris 2015, Lu 2012]
Names used in Streptomyces venezuelae: cmlI [Lu 2012]

Protein in Streptomyces venezuelae DSM 40230: cmlI (F2RB83) [Komor 2017, Makris 2015, Komor 2016, Wang 2017, Lu 2012]
Natural substrates and products in Streptomyces venezuelae DSM 40230: (1R,2R)-(-)-2-(N-dichloroacetyl)-amino-1-(4-aminophenyl)-1,3-propanediol + reduced phenazine ethosulfate + 2 O2 -> ? [Lu 2012]; (1R,2R)-(-)-2-(N-dichloroacetyl)-amino-1-(4-aminophenyl)-1,3-propanediol + reduced phenazine methosulfate + 2 O2 -> chloramphenicol + phenazine methosulfate + 2 H2O [Lu 2012]
Substrates and products in Streptomyces venezuelae DSM 40230: (1R,2R)-(-)-2-(N-dichloroacetyl)-amino-1-(4-aminophenyl)-1,3-propanediol + reduced phenazine methosulfate + 2 O2 -> chloramphenicol + phenazine methosulfate + 2 H2O [Makris 2015]; 4-aminobenzoate + reduced phenazine methosulfate + 2 O2 -> 4-nitrobenzoate + phenazine methosulfate + 2 H2O [Makris 2015]; 4-aminophenol + reduced phenazine methosulfate + 2 O2 -> 4-nitrophenol + phenazine methosulfate + 2 H2O [Makris 2015]; L-4-aminophenylalanine + reduced phenazine methosulfate + 2 O2 -> L-4-nitrophenylalanine + phenazine methosulfate + 2 H2O [Makris 2015]; CmlI peroxo reacts with a range of arylamine substrates by an apparent second-order process. Chloramphenicol is efficiently produced from the free arylamine precursor. No substrate: L-4-aminophenylalanine [Makris 2015]; N-[(1R,2R)-1-(4-aminophenyl)-1,3-dihydroxypropan-2-yl]-2,2-dichloroacetamide + reduced phenazine methosulfate + 2 O2 -> chloramphenicol + phenazine methosulfate + 2 H2O [Komor 2016]; (1R,2R)-(-)-2-(N-dichloroacetyl)-amino-1-(4-aminophenyl)-1,3-propanediol + reduced phenazine ethosulfate + 2 O2 -> chloramphenicol + phenazine ethosulfate + 2 H2O [Lu 2012]; no acceptor: flavin mononucleotide. The reaction shows a biphasic behavior, with a fast step consuming significant amounts of substrate within 15 s, and a slower step afterward [Lu 2012]

References:
[Komor 2017] Komor, A.; Rivard, B.; Fan, R.; Guo, Y.; Que, L.; Lipscomb, J. CmlI N-oxygenase catalyzes the final three steps in chloramphenicol biosynthesis without dissociation of intermediates (2017), Biochemistry, 56, 4940-4950 .
[Makris 2015] Makris, T.; Vu, V.; Meier, K.; Komor, A.; Rivard, B.; Muenck, E.; Que, L.; Lipscomb, J. An unusual peroxo intermediate of the arylamine oxygenase of the chloramphenicol biosynthetic pathway (2015), J. Am. Chem. Soc., 137, 1608-1617 .
[Komor 2016] Komor, A.; Rivard, B.; Fan, R.; Guo, Y.; Que, L.; Lipscomb, J. Mechanism for six-electron aryl-N-oxygenation by the non-heme diiron enzyme CmlI (2016), J. Am. Chem. Soc., 138, 7411-7421 .
[Wang 2017] Wang, C.; Chen, H. Convergent theoretical prediction of reactive oxidant structures in diiron arylamine oxygenases AurF and CmlI peroxo or hydroperoxo? (2017), J. Am. Chem. Soc., 139, 13038-13046 .
[Lu 2012] Lu, H.; Chanco, E.; Zhao, H. CmlI is an N-oxygenase in the biosynthesis of chloramphenicol (2012), Tetrahedron, 68, 7651-7654 .